L-Methionine (S)-S-oxide (cpd14721) in ModelSEED biochemistry

formula C5H11NO3S, charge 0, mass 165.0; SMILES C[S@](=O)CC[C@H]([NH3+])C(=O)[O-]; InChIKey QEFRNWWLZKMPFJ-MFXDVPHUSA-N

Synonyms: (2S)-2-azaniumyl-4-[(S)-methylsulfinyl]butanoate; L-methionine-(S)-S-oxide

KEGG C15999; MetaCyc CPD-8989; ChEBI 58772

Formed in:
- H2O + L-Methionine + trdox <=> trdrd + L-Methionine (S)-S-oxide (rxn07437, EC 1.8.4.11, 1.8.4.13)
- H2O + L-Methionine + Ox-Thioredoxin <=> L-Methionine (S)-S-oxide + Red-Thioredoxin (rxn17271, EC 1.8.4.11, 1.8.4.13)
- H2O [inside] + ATP [inside] + L-Methionine (S)-S-oxide [outside] => ADP [inside] + Phosphate [inside] + H+ [inside] + L-Methionine (S)-S-oxide [inside] (rxn42109)
- H2O + L-Methionine + trdox <=> L-Methionine (S)-S-oxide + thioredoxin-dithiol (rxn49321)
- H2O2 + L-Methionine => H2O + L-Methionine (S)-S-oxide (rxn58251)